Pathway: L-tryptophan biosynthesis
Organism: Micrococcus luteus (strain ATCC 4698 / DSM 20030 / JCM 1464 / CCM 169 / CCUG 5858 / IAM 1056 / NBRC 3333 / NCIMB 9278 / NCTC 2665 / VKM Ac-2230) (Micrococcus lysodeikticus)

Class: Amino-acid biosynthesis

Sub-pathway: L-tryptophan from chorismate
Step 4 of 5: Indole-3-glycerol phosphate synthase, gene trpC (Mlut_10960), UniProt C5CBK6, EC 4.1.1.48
  1-(2-carboxyphenylamino)-1-deoxy-D-ribulose 5-phosphate + H(+) = (1S,2R)-1-C-(indol-3-yl)glycerol 3-phosphate + CO2 + H2O [RHEA:23476]
  Evidence for the pathway: by sequence model
